MNXR135067: S-Adenosyl-L-methionine:tRNA (adenine-N6-)-methyltransferase

Reaction: S-adenosyl-L-homocysteine (MNXM1102167) + tRNA containing N6-methyladenine (MNXM22243) = S-adenosyl-L-methionine (MNXM1363767) + tRNA (MNXM91319)
Not balanced or not checked.
EC numbers: 2.1.1.55 (tRNA (adenine-N(6)-)-methyltransferase)

The same reaction in each source database:
- ModelSEED rxn05866 (S-Adenosyl-L-methionine:tRNA (adenine-N6-)-methyltransferase): S-Adenosyl-L-methionine + tRNA = S-Adenosyl-homocysteine + tRNA containing N6-methyladenine
